methylcobalamin:N-acetyldemethylphosphinothricin-tripeptide P-methyltransferase
KEGG reaction R08875

Equation:
N-Acetyldemethylphosphinothricin tripeptide + Methylcobalamin + S-Adenosyl-L-methionine + H+ + e- <=> N-Acetylbialaphos + Cob(II)alamin + 5'-Deoxyadenosine + L-Methionine

Compounds:
* S-Adenosyl-L-methionine (C00019, C15H22N6O5S)
* L-Methionine (C00073, C5H11NO2S)
* H+ (C00080, H)
* Cob(II)alamin (C00541, C62H88CoN13O14P)
* 5'-Deoxyadenosine (C05198, C10H13N5O3)
* e- (C05359)
* Methylcobalamin (C06453, C63H91CoN13O14P)
* N-Acetyldemethylphosphinothricin tripeptide (C17950, C12H22N3O7P)
* N-Acetylbialaphos (C17951, C13H24N3O7P)

Substrate-product pairs:
* S-Adenosyl-L-methionine / L-Methionine (RC00021)
* Cob(II)alamin / Methylcobalamin (RC01144)
* N-Acetyldemethylphosphinothricin tripeptide / N-Acetylbialaphos (RC02376)

Enzymes:
* N-acetyldemethylphosphinothricin P-methyltransferase (EC 2.1.1.326)

Orthologs:
* P-methyltransferase (phpK, K12914)

Comment:
* radical SAM
